Curated chemical-gene interactions, Comparative Toxicogenomics Database
Organism: organism not stated

The compound results in decreased activity of protein:
- MGMT (PMID 17024124)

The compound results in increased expression of:
- PPP1R15A (PMID 17134363)

Interactions in context:
- MGMT protein results in decreased susceptibility to [O(6)-benzylguanine co-treated with the compound] (PMID 15494421)

Effects on cell and tissue processes:
- the compound results in increased autophagy (PMID 24126416)
- the compound results in increased DNA alkylation, in Brain (PMID 36176197)
- [the compound results in increased DNA alkylation] which results in increased methylation of Guanine, in Brain (PMID 36176197)
- the compound results in increased DNA methylation (PMID 24126416)
- the compound results in increased negative regulation of mismatch repair, in Brain (PMID 36176197)
- the compound results in increased regulation of cell cycle (PMID 24126416)

Compound: Temozolomide (MeSH D000077204)
